L-methionine salvage cycle III

Organisms with evidence: Bacillus subtilis subsp. subtilis str. 168, Bacillus subtilis, Homo sapiens, Saccharomyces cerevisiae, Escherichia coli str. K-12 substr. MG1655, Rhodospirillum rubrum, Klebsiella pneumoniae, Arabidopsis thaliana, Escherichia coli ATCC 25922, Klebsiella oxytoca, Oryza sativa, Solanum lycopersicum, Helicobacter pylori 26695, Rattus norvegicus, Catharanthus roseus, Mus musculus, Paenarthrobacter nicotinovorans
Source: MetaCyc
The source copy stores no step order; order and directions below are inferred from shared metabolites.

Reaction steps:
1. S-adenosyl-L-methionine + H+ => S-adenosyl 3-(methylsulfanyl)propylamine + CO2 (EC 4.1.1.50; SAMDECARB-RXN)
   enzyme: adenosylmethionine decarboxylase [Bacillus subtilis], encoded by speH (BSU29010)
   enzyme: S-adenosylmethionine decarboxylase, gene not recorded (protein α cleavage product of SpeD + β cleavage product of SpeD); cofactors: pyruvate, Mg2+; activated by Fe3+, Al3+, Li+, Co2+, Fe2+, Ca2+, Mn2+; inhibited by 5'-(dimethylsulfonio)-5'-deoxyadenosine (competitive), Zn2+, 9-[6(RS)-8-diamino-5,6,7,8-tetradeoxy-β-D-ribo-octofuranosyl]-9H-purin-6-amine, cyanoborohydride, methylglyoxalbis(guanylhydrazone) (competitive), 9-[6(RS)-C-carboxamido-5,6,7-trideoxy-β-D-ribo-octofuranosyl]-9H-purin-6-amine, 9-[6(S),9-diamino-5,6,7,8,9-pentadeoxy-β-D-ribo-nonafuranosyl]-9H-purin-6-amine, 5'-[(3-aminopropyl)methylamino]-5'-deoxyadenosine, spermidine, 5'-[(3-aminopropyl)-amino]-5'-deoxyadenosine, borohydride, ethylglyoxalbis(guanylhydrazone) (competitive), 5'-(aminoiminomethyl)amino-5'-deoxyadenosine, S-adenosyl 3-(methylsulfanyl)propylamine (competitive), phenylhydrazine
   enzyme: S-adenosylmethionine decarboxylase, gene not recorded
   enzyme: S-adenosylmethionine decarboxylase, gene not recorded (protein S-adenosylmethionine decarboxylase, β chain + S-adenosylmethionine decarboxylase, α chain); activated by putrescine; inhibited by S-adenosyl 3-(methylsulfanyl)propylamine (competitive), methylglyoxalbis(guanylhydrazone), semicarbazide, brocresine
   enzyme: S-adenosylmethionine decarboxylase [Bacillus subtilis], encoded by speD
   enzyme: S-adenosylmethionine decarboxylase [Homo sapiens], encoded by AMD1
   enzyme: S-adenosylmethionine decarboxylase [Saccharomyces cerevisiae], encoded by SPE2
   enzyme: S-adenosylmethionine decarboxylase [Escherichia coli], encoded by speD
2. putrescine + S-adenosyl 3-(methylsulfanyl)propylamine <=> H+ + spermidine + S-methyl-5'-thioadenosine (EC 2.5.1.16; SPERMIDINESYN-RXN)
   enzyme: spermidine synthase [Homo sapiens], encoded by SRM (P19623)
   enzyme: spermidine synthase [Escherichia coli], encoded by speE (b0121); inhibited by spermidine, p-hydroxymercuribenzoate, S-adenosyl-1,8-diamino-3-thiooctane, N-ethylmaleimide, dicyclohexylamine; located in cytosol
   enzyme: spermidine synthase [Saccharomyces cerevisiae], encoded by SPE3 (YPR069C)
   enzyme: spermidine synthase, gene not recorded
   enzyme: spermidine synthase [Bacillus subtilis], encoded by speE
3. S-methyl-5'-thioadenosine + phosphate => adenine + S-methyl-5-thio-α-D-ribose 1-phosphate (EC 2.4.2.28; 5-METHYLTHIOADENOSINE-PHOSPHORYLASE-RXN)
   enzyme: 5'-methylthioadenosine phosphorylase [Homo sapiens], encoded by MTAP (Q13126); inhibited by 5'-chloroformycin, 5'-(methylsulfanyl)tubercidin
   enzyme: S-methyl-5'-thioadenosine phosphorylase [Rhodospirillum rubrum], encoded by mtnP (Rru_A0361)
4. S-methyl-5-thio-α-D-ribose 1-phosphate <=> 5-(methylsulfanyl)-ribulose 1-phosphate (EC 5.3.1.23; 5.3.1.23-RXN)
   enzyme: methylthioribose-1-phosphate isomerase [Rhodospirillum rubrum], encoded by mtnA (Rru_A0360)
   enzyme: 5-methylthioribose-1-phosphate isomerase [Klebsiella pneumoniae], encoded by mtnA (KPK_3949)
   enzyme: 5-methylthioribose-1-phosphate isomerase, gene not recorded
   enzyme: 5-methylthioribose-1-phosphate isomerase [Arabidopsis thaliana], encoded by MTI1
   enzyme: 5-methylthioribose-1-phosphate isomerase [Escherichia coli ATCC 25922], encoded by mtnA (J7QBE0)
5. 5-(methylsulfanyl)-ribulose 1-phosphate => 5-(methylsulfanyl)-2,3-dioxopentyl 1-phosphate + H2O (EC 4.2.1.109; R145-RXN)
   enzyme: 5-methylthioribulose-1-phosphate dehydratase, gene not recorded (protein dehydratase-enolase-phosphatase)
   enzyme: methylthioribulose-1-phosphate dehydratase [Bacillus subtilis], encoded by mtnB (BSU13610)
   enzyme: 5-methylthioribulose-1-phosphate dehydratase [Arabidopsis thaliana], encoded by DEP1
6. 5-(methylsulfanyl)-2,3-dioxopentyl 1-phosphate => H+ + 2-hydroxy-5-(methylsulfanyl)-3-oxopent-1-enyl 1-phosphate (EC 5.3.2.5; R82-RXN)
   enzyme: 2,3-diketo-5-methylthiopentyl-1-phosphate enolase [Bacillus subtilis], encoded by mtnW (BSU13590)
   enzyme: 2,3-diketo-5-methylthio-1-phosphopentane enolase [Klebsiella oxytoca], encoded by mtnC (Q48389); cofactors: Mg2+
   enzyme: 2,3-diketo-5-methylthio-1-phosphopentane enolase, gene not recorded (protein dehydratase-enolase-phosphatase)
   enzyme: 2,3-diketo-5-methylthio-1-phosphopentane enolase [Arabidopsis thaliana], encoded by DEP1
7. 2-hydroxy-5-(methylsulfanyl)-3-oxopent-1-enyl 1-phosphate + H2O => 1,2-dihydroxy-5-(methylsulfanyl)pent-1-en-3-one + phosphate (EC 3.1.3.87; R83-RXN)
   enzyme: 2-hydroxy-3-keto-5-methylthio-phosphopentene phosphatase, gene not recorded (protein dehydratase-enolase-phosphatase)
   enzyme: 2-hydroxy-3-keto-5-methylthiopentenyl-1- phosphate phosphatase [Bacillus subtilis], encoded by mtnX (BSU13600)
   enzyme: 2-hydroxy-3-keto-5-methylthio-phosphopentene phosphatase [Klebsiella oxytoca], encoded by mtnC (Q48389); cofactors: Mg2+
   enzyme: 2-hydroxy-3-keto-5-methylthio-phosphopentene phosphatase [Arabidopsis thaliana], encoded by DEP1
8. 1,2-dihydroxy-5-(methylsulfanyl)pent-1-en-3-one + oxygen => H+ + 4-(methylsulfanyl)-2-oxobutanoate + formate (EC 1.13.11.54; R147-RXN)
   enzyme: 1,2-dihydroxy-5-(methylthio)pent-1-en-3-one:oxygen oxidoreductase (formate-forming) [Oryza sativa], encoded by ARD1 (Os10g0419400)
   enzyme: acireductone dioxygenase [iron(II)-requiring] [Klebsiella oxytoca], encoded by mtnD (Q9ZFE7); cofactors: Fe2+
9. L-glutamine + 4-(methylsulfanyl)-2-oxobutanoate <=> 2-oxoglutaramate + L-methionine (EC 2.6.1.117; RXN-15650)
   enzyme: 2-oxo-4-methylthiobutanoate-glutamine aminotransferase, gene not recorded (protein 2-oxo-4-methylthiobutanoate-glutamine aminotransferase monomer)
   enzyme: 2-oxo-4-methylthiobutanoate-glutamine aminotransferase [Bacillus subtilis], encoded by mtnE (BSU13580)
   enzyme: 2-oxo-4-methylthiobutanoate aminotransferase [Homo sapiens], encoded by CCBL1 (Q16773); cofactors: pyridoxal 5'-phosphate
   enzyme: 2-oxo-4-methylthiobutanoate aminotransferase [Solanum lycopersicum], encoded by 101251438 (A0A3Q7IS73)
10. ATP + L-methionine + H2O => S-adenosyl-L-methionine + phosphate + diphosphate (EC 2.5.1.6; S-ADENMETSYN-RXN)
   enzyme: methionine adenosyltransferase, gene not recorded; cofactors: Co2+, Mn2+, Mg2+; activated by ammonium, K+; inhibited by GTP, cycloleucine, diphosphate, phosphate, S-adenosyl-L-methionine, ADP, L-ethionine, CTP, triphosphate
   enzyme: methionine adenosyltransferase [Saccharomyces cerevisiae], encoded by sam2 (YDR502C)
   enzyme: methionine adenosyltransferase [Saccharomyces cerevisiae], encoded by sam1 (YLR180W); cofactors: Mg2+, K+; activated by S-adenosyl-L-methionine; inhibited by GTP (competitive), cycloleucine (competitive), diphosphate (competitive), triphosphate (competitive), S-adenosyl-L-methionine, (2S)-2-aminohex-4-ynoate (competitive), trifluoromethionine (competitive), (2S,4Z)-2-aminohex-4-enoate (competitive)
   enzyme: S-adenosylmethionine synthase [Homo sapiens], encoded by MAT2B (MSTP045) + MAT2A (P31153)
   enzyme: methionine adenosyltransferase [Helicobacter pylori], encoded by metK (HP_0197); cofactors: Mg2+
   enzyme: methionine adenosyltransferase [Rattus norvegicus], encoded by Mat1a (P13444); inhibited by diphosphate, S-adenosyl-L-methionine
   enzyme: S-adenosylmethionine synthetase [Homo sapiens], encoded by MAT1A (Q00266)
   enzyme: methionine adenosyltransferase [Arabidopsis thaliana], encoded by SAM1 (At1g02500)
   enzyme: methionine adenosyltransferase [Oryza sativa], encoded by SAMS2 (Os01g0323600)
   enzyme: methionine adenosyltransferase [Escherichia coli], encoded by metK (b2942); cofactors: K+, Mg2+; inhibited by diimidotriphosphate (competitive), adenylyl-imidodiphosphate (competitive), UO2+, phosphate (noncompetitive), diphosphate (noncompetitive), triphosphate (competitive), L-norleucine, S-adenosyl-L-methionine (competitive), 3-(sulfanylcarbamoyl)-L-alanine (competitive); located in cytosol
   enzyme: S-adenosylmethionine synthetase [Bacillus subtilis], encoded by metK (BSU30550); cofactors: Mg2+; activated by K+ (allosteric)
   enzyme: methionine adenosyltransferase [Catharanthus roseus], encoded by SAMS1; located in cytoplasm
11. 2-oxoglutaramate + H2O => 2-oxoglutarate + ammonium (EC 3.5.1.3, 3.5.1.111; RXN-13072)
   enzyme: 2-oxoglutaramate amidase [Bacillus subtilis], encoded by mtnU (BSU13570)
   enzyme: 2-oxoglutaramate amidase [Solanum lycopersicum], encoded by Solyc08g062190.2 (K4CL08)
   enzyme: 2-oxoglutaramate ω-amidase [Mus musculus], encoded by Nit2 (Q9JHW2); activated by succinamate
   enzyme: 2-ketoglutaramate amidase [Arthrobacter nicotinovorans], encoded by ORF77 (Q93NG1)
   enzyme: 2-oxoglutaramate amidase [Escherichia coli], encoded by yafV (b0219); located in cytosol
   follows step 9

Genes (36): speH, speD, AMD1, SPE2, SRM, speE, SPE3, MTAP, mtnP, mtnA, MTI1, mtnB, DEP1, mtnW, mtnC, mtnX, ARD1, mtnD, mtnE, CCBL1, 101251438, sam2, sam1, MAT2B, MAT2A, metK, Mat1a, MAT1A, SAM1, SAMS2, SAMS1, mtnU, Solyc08g062190.2, Nit2, ORF77, yafV

Identifier: PWY-7527
Synonyms: L-methionine salvage cycle III,5'-methylthioadenosine cycle; MTA cycle
Pathway class: L-methionine Salvage
Sub-pathways: spermidine biosynthesis I; S-methyl-5-thio-alpha-D-ribose 1-phosphate degradation I
Expected taxonomic range: Archaea; Bacteria; Metazoa
Key reactions: S-methyl-5'-thioadenosine phosphorylase; 1,2-dihydroxy-5-(methylthio)pent-1-en-3-one:oxygen oxidoreductase (formate-forming)
